An enzyme

## Reaction
* UDP-N-acetyl-alpha-D-glucosamine + alpha-D-Man-(1->3)-alpha-D-Man-(1->2)-alpha-D-Man-(1->2)-D-Man = UDP + alpha-D-Man-(1->3)-[alpha-D-GlcNAc-(1->2)]-alpha-D-Man-(1->2)-alpha-D-Man-(1->2)-D-Man

## Reactions in KEGG
* UDP-N-acetyl-D-glucosamine + G00172 <=> UDP + G07376 (R06014)
* UDP-N-acetyl-alpha-D-glucosamine + 1,3-alpha-D-Mannosyl-1,2-alpha-D-mannosyl-1,2-alpha-D-mannosyl-D-mannose <=> UDP + 1,3-alpha-D-Mannosyl-(1,2-N-acetyl-alpha-D-glucosaminyl)-1,2-alpha-D-mannosyl-1,2-alpha-D-mannosyl-D-mannose (R04619)

## Substrates
* UDP-N-acetyl-alpha-D-glucosamine; alpha-D-Man-(1->3)-alpha-D-Man-(1->2)-alpha-D-Man-(1->2)-D-Man

## Products
* UDP; alpha-D-Man-(1->3)-[alpha-D-GlcNAc-(1->2)]-alpha-D-Man-(1->2)-alpha-D-Man-(1->2)-D-Man

The enzyme described above: mannotetraose 2-alpha-N-acetylglucosaminyltransferase
EC 2.4.1.138
Class: Transferases > Glycosyltransferases > Hexosyltransferases
Systematic name: UDP-N-acetyl-alpha-D-glucosamine:alpha-D-mannosyl-(1->3)-alpha-D-mannosyl-(1->2)-alpha-D-mannosyl-(1->2)-D-mannose alpha-N-acetyl-D-glucosaminyltransferase (configuration-retaining)
Also called: alpha-N-acetylglucosaminyltransferase; uridine diphosphoacetylglucosamine mannoside alpha1->2-alphacetylglucosaminyltransferase; UDP-N-acetyl-D-glucosamine:mannotetraose alpha-N-acetyl-D-glucosaminyltransferase

## History
* EC 2.4.1.138 created 1984

## References
* Douglas RH and Ballou CE. Purification of an alpha-N-acetylglucosaminyltransferase from the yeast Kluyveromyces lactis and a study of mutants defective in this enzyme activity. Biochemistry 21:1561-70 (1982) PMID:6211189
